Unassigned in Escherichia coli UTI89
Subsystem of iUTI89_1310, a genome-scale metabolic model of Escherichia coli UTI89. It holds 27 reactions and 33 genes.

1. Aconitate isomerase (spontaneous) (ACONIs), EC 5.3.3.7
   Trans-Aconitate <=> Cis-Aconitate  (cytosol)
   Genes: none (spontaneous)

2. Trans-aconitate methyltransferase (ACONMT), EC 2.1.1.144
   Trans-Aconitate + S-Adenosyl-L-methionine => E-3-carboxy-2-pentenedioate 6-methyl ester + S-Adenosyl-L-homocysteine  (cytosol)
   Genes: tam [UTI89_C1738]

3. Apolipoprotein N-acyltransferase (phosphatidylethanolamine, periplasm) (ALPATE160pp)
   Applipoprotein + Phosphatidylethanolamine (dihexadecanoyl, n-C16:0) => 2-Acyl-sn-glycero-3-phosphoethanolamine (n-C16:0) + Lipoprotein  (periplasm)
   Genes: cutE [UTI89_C0655] and lpp [UTI89_C1869]

4. Apolipoprotein N-acyltransferase (phosphatidylglycerol, periplasm) (ALPATG160pp)
   Applipoprotein + Phosphatidylglycerol (dihexadecanoyl, n-C16:0) => 2-Acyl-sn-glycero-3-phosphoglycerol (n-C16:0) + Lipoprotein  (periplasm)
   Genes: cutE [UTI89_C0655] and lpp [UTI89_C1869]

5. Catalase (CAT), EC 1.11.1.21, 1.11.1.6
   2 Hydrogen peroxide => 2 H2O + O2  (cytosol)
   Genes: katE [UTI89_C1925] or katG [UTI89_C4532] Closed in the default model.

6. Choline dehydrogenase (CHOLD), EC 1.1.1.1
   Choline + Nicotinamide adenine dinucleotide => Betaine aldehyde + H+ + Nicotinamide adenine dinucleotide - reduced  (cytosol)
   Genes: betA [UTI89_C0340]

7. Betaine-aldehyde dehydrogenase (BETALDHx), EC 1.2.1.8
   Betaine aldehyde + H2O + Nicotinamide adenine dinucleotide => Glycine betaine + 2 H+ + Nicotinamide adenine dinucleotide - reduced  (cytosol)
   Genes: betB [UTI89_C0341]

8. Betaine-aldehyde dehydrogenase (BETALDHy), EC 1.2.1.8
   Betaine aldehyde + H2O + Nicotinamide adenine dinucleotide phosphate => Glycine betaine + 2 H+ + Nicotinamide adenine dinucleotide phosphate - reduced  (cytosol)
   Genes: betB [UTI89_C0341]

9. Carbamate kinase (CBMKr), EC 2.7.2.2
   ATP + CO2 + Ammonium <=> ADP + Carbamoyl phosphate + 2 H+  (cytosol)
   Genes: arcC [UTI89_C0549] or yahI [UTI89_C0352] or yqeA [UTI89_C3259]

10. Cyanide sulfurtransferase (CYANST), EC 2.8.1.1
   Hydrogen cyanide + Thiosulfate => H+ + Sulfite + Thiocyanate  (cytosol)
   Genes: glpE [UTI89_C3925]

11. DsbA protein reoxidation reaction (aerobic) (DSBAO1)
   Periplasmic protein disulfide isomerase I (reduced) [periplasm] + Ubiquinone-8 [cytosol] => Periplasmic protein disulfide isomerase I (oxidized) [periplasm] + Ubiquinol-8 [cytosol]
   Genes: dsbA [UTI89_C4447] and dsbB [UTI89_C1371]

12. DsbA protein reoxidation reaction (anaerobic) (DSBAO2)
   Periplasmic protein disulfide isomerase I (reduced) [periplasm] + Menaquinone 8 [cytosol] => Periplasmic protein disulfide isomerase I (oxidized) [periplasm] + Menaquinol 8 [cytosol]
   Genes: dsbA [UTI89_C4447] and dsbB [UTI89_C1371]

13. DsbC:glutathione thiotransferase (DSBCGT)
   Protein disulfide isomerase II (oxidized) + 2 Reduced glutathione => Protein disulfide isomerase II (reduced) + Oxidized glutathione  (periplasm)
   Genes: dsbC [UTI89_C3278]

14. DsbD reductase (DSBDR)
   Fused thiol:disulfide interchange protein (oxidized) + Reduced thioredoxin => Fused thiol:disulfide interchange protein (reduced) + Oxidized thioredoxin  (cytosol)
   Genes: (dsbD [UTI89_C4733] and trxC [UTI89_C2905]) or (dsbD [UTI89_C4733] and trxA [UTI89_C4335])

15. DsbG:glutathione thiotransferase (DSBGGT)
   Periplasmic disulfide isomerase/thiol-disulphide oxidase (oxidized) + 2 Reduced glutathione => Periplasmic disulfide isomerase/thiol-disulphide oxidase (reduced) + Oxidized glutathione  (periplasm)
   Genes: dsbG [UTI89_C0607]

16. Flavodoxin reductase (NADPH) (FLDR2)
   2 Flavodoxin semi oxidized + Nicotinamide adenine dinucleotide phosphate - reduced => 2 Flavodoxin reduced + H+ + Nicotinamide adenine dinucleotide phosphate  (cytosol)
   Genes: (fldA [UTI89_C0689] and fpr [UTI89_C4508]) or (fldB [UTI89_C3280] and fpr [UTI89_C4508])

17. Glutaredoxin reductase (GRXR), EC 1.8.4.2
   Glutaredoxin (oxidized) + 2 Reduced glutathione => Glutaredoxin (reduced) + Oxidized glutathione  (cytosol)
   Genes: grxB [UTI89_C1189] or grxC [UTI89_C4152] or ydhD [UTI89_C1845] or grxA [UTI89_C0852]

18. Glutathione peridoxase (GTHPi_copy1), EC 1.11.1.9
   2 Reduced glutathione + Hydrogen peroxide => Oxidized glutathione + 2 H2O  (cytosol)
   Genes: btuE [UTI89_C1903]

19. HCO3 equilibration reaction (HCO3E), EC 4.2.1.1
   CO2 + H2O <=> H+ + Bicarbonate  (cytosol)
   Genes: yadF [UTI89_C0139]

20. Oxamate transcarbamoylase (OXAMTC), EC 2.1.3.5
   Oxalureate + Phosphate => Carbamoyl phosphate + Oxamate  (cytosol)

21. Phosphonate hydrogenase (periplasm) (PPTHpp)
   H2O + Phosphonate => Hydrogen + Phosphate  (periplasm)
   Genes: phoA [UTI89_C0402]

22. Superoxide dismutase (SPODM), EC 1.15.1.1
   2 H+ + 2 Superoxide anion => Hydrogen peroxide + O2  (cytosol)
   Genes: sodA [UTI89_C4491] or sodB [UTI89_C1847] Closed in the default model.

23. Superoxide dismutase (SPODMpp), EC 1.15.1.1
   2 H+ + 2 Superoxide anion => Hydrogen peroxide + O2  (periplasm)
   Genes: sodC [UTI89_C1837] Closed in the default model.

24. Hydrogen peroxide reductase (thioredoxin) (THIORDXi), EC 1.11.1.15, 1.11.1.16
   Hydrogen peroxide + Reduced thioredoxin => 2 H2O + Oxidized thioredoxin  (cytosol)
   Genes: (bcp [UTI89_C2807] and trxA [UTI89_C4335]) or (bcp [UTI89_C2807] and trxC [UTI89_C2905]) or btuE [UTI89_C1903]

25. Selenophosphate synthase (SELNPS), EC 2.7.9.3
   ATP + H2O + Selenide => AMP + Phosphate + Selenophosphate  (cytosol)
   Genes: selD [UTI89_C1959]

26. Uricase (URIC), EC 1.7.3.3
   2 H2O + O2 + Urate => Allantoin + CO2 + Hydrogen peroxide  (cytosol)

27. Flavodoxin reductase (NADPH) (FLDR), EC 1.19.1.1
   Flavodoxin (oxidized) - obsolete + H+ + Nicotinamide adenine dinucleotide phosphate - reduced => Flavodoxin (reduced) - obsolete + Nicotinamide adenine dinucleotide phosphate  (cytosol)
   Genes: (fldA [UTI89_C0689] and fpr [UTI89_C4508]) or (fldB [UTI89_C3280] and fpr [UTI89_C4508])

Genes: tam, cutE, lpp, betB, katE, katG, betA, arcC, yahI, yqeA, glpE, dsbA, dsbB, dsbC, dsbD, trxC, trxA, dsbG, fldA, fpr, fldB, grxB, grxC, ydhD, grxA, btuE, yadF, phoA, sodA, sodB, sodC, bcp, selD